Organism: Saccharomyces cerevisiae S288C
EC: 3.5.1.-
Location: Endoplasmic reticulum membrane; Multi-pass membrane protein. Golgi apparatus membrane; Multi-pass membrane protein
General function: Involved in hydrolase activity, acting on carbon-nitrogen (but not peptide) bonds, in linear amides
Specific function: Catalyzes the conversion of dihydroceramide and also phytoceramide to dihydrosphingosine or phytosphingosine. Prefers dihydroceramide. Very low reverse hydrolysis activity, catalyzing synthesis of dihydroceramide from fatty acid and dihydrosphingosine. Is not responsible for the breakdown of unsaturated ceramide. May play a role in heat stress response

## Reactions
Sphinganine + Tetracosanoyl-CoA => N-tetracosanoylsphinganine + hydron + Coenzyme A
Sphinganine + hexacosanoyl-CoA => N-hexacosanylsphinganine + hydron + Coenzyme A
Phytosphingosine + Tetracosanoyl-CoA => N-Tetracosanoylphytosphingosine + hydron + Coenzyme A
Phytosphingosine + hexacosanoyl-CoA => N-Hexacosanoylphytosphingosine + hydron + Coenzyme A

## Metabolites
Coenzyme A; Phytosphingosine; Sphinganine; hexacosanoyl-CoA; N-tetracosanoylsphinganine; N-hexacosanylsphinganine; hydron; Tetracosanoyl-CoA; N-Tetracosanoylphytosphingosine; N-Hexacosanoylphytosphingosine

## Gene Ontology
Component: cell part; membrane part; intrinsic to membrane; integral to membrane
Function: catalytic activity; hydrolase activity; hydrolase activity, acting on carbon-nitrogen (but not peptide) bonds; hydrolase activity, acting on carbon-nitrogen (but not peptide) bonds, in linear amides
Process: lipid metabolic process; cellular lipid metabolic process; membrane lipid metabolic process; sphingolipid metabolic process; sphingoid metabolic process; ceramide metabolic process; metabolic process; primary metabolic process

## References
PMID 10900202, PMID 9169875, PMID 17322287, PMID 16847258

Protein: Alkaline ceramidase YDC1 (YDC1, YPL087W, UniProt Q02896)